Organism: Caldicellulosiruptor bescii (strain ATCC BAA-1888 / DSM 6725 / KCTC 15123 / Z-1320) (Anaerocellum thermophilum)

Sub-pathway: (S)-tetrahydrodipicolinate from L-aspartate
Step 3 of 4: 4-hydroxy-tetrahydrodipicolinate synthase, gene dapA (Athe_1134), UniProt B9MRD1, EC 4.3.3.7
  L-aspartate 4-semialdehyde + pyruvate = (2S,4S)-4-hydroxy-2,3,4,5-tetrahydrodipicolinate + H2O + H(+) [RHEA:34171]
  Location: Cytoplasm
  Function: Catalyzes the condensation of (S)-aspartate-beta-semialdehyde [(S)-ASA] and pyruvate to 4-hydroxy-tetrahydrodipicolinate (HTPA).
  Evidence for the pathway: by sequence model

Pathway: L-lysine biosynthesis via DAP pathway (amino-acid biosynthesis) in Caldicellulosiruptor bescii (strain ATCC BAA-1888 / DSM 6725 / KCTC 15123 / Z-1320) (Anaerocellum thermophilum).
